MNXR166072: ferredoxin--NADP(+) reductase

Reaction: 2 oxidized [2Fe-2S]-[ferredoxin] (MNXM1089881) + NADPH (MNXM738702) = 2 reduced [2Fe-2S]-[ferredoxin] (MNXM1089882) + NADP(+) (MNXM5)
Not balanced or not checked.
Compounds:
- oxidized [2Fe-2S]-[ferredoxin] (MNXM1089881; rheaG:10000)
- NADPH (MNXM738702; chebi:57783), C21H26N7O17P3, charge -4, SMILES NC(=O)C1=CN([C@@H]2O[C@H](COP(=O)([O-])OP(=O)([O-])OC[C@H]3O[C@@H](N4C=NC5=C4N=CN=C5N)[C@H](OP(=O)([O-])[O-])[C@@H]3O)[C@@H](O)[C@H]2O)C=CC1
- reduced [2Fe-2S]-[ferredoxin] (MNXM1089882; rheaG:10001)
- NADP(+) (MNXM5; chebi:58349), C21H25N7O17P3, charge -3, SMILES NC(=O)C1=CC=C[N+]([C@@H]2O[C@H](COP(=O)([O-])OP(=O)([O-])OC[C@H]3O[C@@H](N4C=NC5=C4N=CN=C5N)[C@H](OP(=O)([O-])[O-])[C@@H]3O)[C@@H](O)[C@H]2O)=C1
EC numbers: 1.18.1.2 (ferredoxin--NADP(+) reductase); 1.18.1.7 (ferredoxin--NAD(P)(+) reductase (naphthalene dioxygenase ferredoxin-specific))

The same reaction in each source database:
- Rhea 20125: 2 reduced [2Fe-2S]-[ferredoxin] + NADP(+) + H(+) = 2 oxidized [2Fe-2S]-[ferredoxin] + NADPH
